7-Epizingiberene (cpd31132) in ModelSEED biochemistry

formula C15H24, charge 0, mass 204.1878; SMILES CC(C)=CCC[C@@H](C)[C@@H]1C=CC(C)=CC1; InChIKey KKOXKGNSUHTUBV-HUUCEWRRSA-N

Synonyms: (-)-(4S,7R)-7-epi-zingiberene; (-)-(4S,7R)-7-epizingiberene; (5R)-2-Methyl-5-[(2R)-6-methylhept-5-en-2-yl]cyclohexa-1,3-diene

KEGG C20486; ChEBI 71688

Formed in:
- (2Z,6Z)-Farnesyl diphosphate => PPi + 7-Epizingiberene (rxn40126, EC 4.2.3.142)
- Farnesyldiphosphate => PPi + 7-Epizingiberene (rxn50423)